Organism: Homo sapiens
Source: HPA subcellular, main location

Members (3):
- PVR, RPIA, TM2D2

Category: Nucleoplasm;Plasma membrane;Vesicles